Pebezertinib (USAN)
KEGG drug D12859

## Properties
  Formula: C24H19F4N7O
  Exact mass: 497.1587
  Mol weight: 497.45

## Efficacy
  Antineoplastic, Receptor tyrosine kinase inhibitor

## Targets
  EGFR* [HSA_VAR:1956v2]

## Pathways of the targets
  MAPK signaling pathway (hsa04010)
  ErbB signaling pathway (hsa04012)
  Pathways in cancer (hsa05200)

## Class
  Antineoplastic
  DG01918  Tyrosine kinase inhibitor
  DG01917  Receptor tyrosine kinase inhibitor
  DG03162  EGFR inhibitor

## Classification
  Drug groups > Antineoplastic > DG01918  Tyrosine kinase inhibitor > DG01917  Receptor tyrosine kinase inhibitor > DG03162  EGFR inhibitor
  Target-based classification of drugs > Protein kinases > Receptor tyrosine kinases (RTK) > EGFR family > EGFR* [HSA_VAR:1956v2]

## Cross-references
  CAS: 2769954-39-2
  PubChem: 497621272
